MNXR123799: reaction in the MetaNetX namespace

Reaction: nicotine-Delta1'5'-iminium ion (MNXM12465) + an oxidized flavin (MNXM729100) + 2 H2O (WATER) = (S)-nicotine (MNXM727560) + a reduced flavin (MNXM728238) + O2 (MNXM735438)
Not balanced or not checked.
EC numbers: 1.14.19

The same reaction in each source database:
- MetaCyc RXN66-61: (S)-nicotine + a reduced [NADPH-hemoprotein reductase] + dioxygen => nicotine-Delta1'5'-iminium ion + an oxidized [NADPH-hemoprotein reductase] + 2 H2O
